# Threonine synthase (thrC, b0004, UniProt P00934); also called TS

Organism: Escherichia coli K-12 MG1655
EC: 4.2.3.1
General function: Involved in catalytic activity
Specific function: Catalyzes the gamma-elimination of phosphate from L- phosphohomoserine and the beta-addition of water to produce L- threonine. To a lesser extent, is able to slowly catalyze the deamination of L-threonine into alpha-ketobutyrate and that of L- serine and 3-chloroalanine into pyruvate. Is also able to rapidly convert vinylglycine to threonine, which proves that the pyridoxal p-quinonoid of vinylglycine is an intermediate in the TS reaction

## Pathways
Secondary Metabolites: threonine biosynthesis from aspartate (PW000976); threonine biosynthesis (PW000817)

## Reactions
O-Phosphohomoserine + Water => Phosphate + L-Threonine

## Metabolites
4-Hydroxy-L-threonine; Inorganic phosphate; L-Threonine; O-Phospho-4-hydroxy-L-threonine; O-Phosphohomoserine; Phosphate; Water

## Gene Ontology
Function: binding; carbon-oxygen lyase activity; carbon-oxygen lyase activity, acting on phosphates; catalytic activity; cofactor binding; lyase activity; pyridoxal phosphate binding; threonine synthase activity
Process: aspartate family amino acid metabolic process; cellular amino acid and derivative metabolic process; cellular amino acid metabolic process; cellular metabolic process; metabolic process; threonine biosynthetic process; threonine metabolic process

## References
PMID 9278503, PMID 7610040, PMID 16738553, PMID 7907888, PMID 9298646, PMID 6316258, PMID 9600841, PMID 1630901